A drug group

Class
* Anti-allergic agent
* DG01557  Histamine receptor antagonist
* DG01482  Histamine receptor H1 antagonist

The drug group described above: Meclozine
KEGG drug group DG01106

Members
* D08163  Meclozine (BAN)
* D01317  Meclizine hydrochloride (JAN/USP)  <US>

Comment
* ATC code: R06AE05
